MNXR203664: reaction in the MetaNetX namespace

Reaction: UDP (MNXM1102128) + a beta-D-galactosyl-(1->4)-6-O-sulfo-N-acetyl-beta-D-glucosaminyl-(1->3)-beta-D-galactosyl-(1->4)-N-acetyl-beta-D-glucosaminyl derivative (MNXM1561501) = UDP-alpha-D-galactose (MNXM1104754) + a 6-O-sulfo-N-acetyl-beta-D-glucosaminyl-(1->3)-beta-D-galactosyl-(1->4)-N-acetyl-beta-D-glucosaminyl derivative (MNXM1561500)
Not balanced or not checked.
Compounds:
- UDP (MNXM1102128; chebi:58223), C9H11N2O12P2, charge -3, SMILES O=C1C=CN([C@@H]2O[C@H](COP(=O)([O-])OP(=O)([O-])[O-])[C@@H](O)[C@H]2O)C(=O)N1
- a beta-D-galactosyl-(1->4)-6-O-sulfo-N-acetyl-beta-D-glucosaminyl-(1->3)-beta-D-galactosyl-(1->4)-N-acetyl-beta-D-glucosaminyl derivative (MNXM1561501; chebi:232698), C28H46N2O24S*, charge -1, SMILES [*]O[C@@H]1O[C@H](CO)[C@@H](O[C@@H]2O[C@H](CO)[C@H](O)[C@H](O[C@@H]3O[C@H](COS(=O)(=O)[O-])[C@@H](O[C@@H]4O[C@H](CO)[C@H](O)[C@H](O)[C@H]4O)[C@H](O)[C@H]3NC(C)=O)[C@H]2O)[C@H](O)[C@H]1NC(C)=O
- UDP-alpha-D-galactose (MNXM1104754; chebi:66914), C15H22N2O17P2, charge -2, SMILES O=C1C=CN([C@@H]2O[C@H](COP(=O)([O-])OP(=O)([O-])O[C@H]3O[C@H](CO)[C@H](O)[C@H](O)[C@H]3O)[C@@H](O)[C@H]2O)C(=O)N1
- a 6-O-sulfo-N-acetyl-beta-D-glucosaminyl-(1->3)-beta-D-galactosyl-(1->4)-N-acetyl-beta-D-glucosaminyl derivative (MNXM1561500; chebi:232697), C22H36N2O19S*, charge -1, SMILES [*]O[C@@H]1O[C@H](CO)[C@@H](O[C@@H]2O[C@H](CO)[C@H](O)[C@H](O[C@@H]3O[C@H](COS(=O)(=O)[O-])[C@@H](O)[C@H](O)[C@H]3NC(C)=O)[C@H]2O)[C@H](O)[C@H]1NC(C)=O

The same reaction in each source database:
- Rhea 82915: a 6-O-sulfo-N-acetyl-beta-D-glucosaminyl-(1->3)-beta-D-galactosyl-(1->4)-N-acetyl-beta-D-glucosaminyl derivative + UDP-alpha-D-galactose = a beta-D-galactosyl-(1->4)-6-O-sulfo-N-acetyl-beta-D-glucosaminyl-(1->3)-beta-D-galactosyl-(1->4)-N-acetyl-beta-D-glucosaminyl derivative + UDP + H(+)
